Anthraquinone antineoplastic
KEGG drug group DG01727

Class
- Antineoplastic

Members
- Mitoxantrone
- D08224  Mitoxantrone (INN)
- D02166  Mitoxantrone hydrochloride (JAN/USP)  <JP/US>
- Pixantrone
- D05522  Pixantrone (USAN/INN)
- D09654  Pixantrone dimaleate (USAN)
- D02894  Ametantrone acetate (USAN)
- D04685  Ledoxantrone trihydrochloride (USAN)
- D04783  Losoxantrone hydrochloride (USAN)
- D05510  Piroxantrone hydrochloride (USAN)
- D06059  Teloxantrone hydrochloride (USAN)
- D06190  Topixantrone (USAN/INN)
